XPA: pathway-derived functional interactions
Reactome functional interaction network. Organism: Homo sapiens.

- XPA is acted on by [catalysis] RNF111.
- XPA is functionally linked, without direction, to [same complex, shared input] AQR, CCNH, CDK7, CETN2, CHD1L, CUL4A, CUL4B, DDB1, DDB2, ERCC1, ERCC2, ERCC3, ERCC4, ERCC5, ERCC6, ERCC8, GTF2H1, GTF2H2, GTF2H3, GTF2H4, GTF2H5, ISY1, MNAT1, PARP1, PCNA, POLD1, POLD2, POLD3, POLD4, POLK, POLR2A, POLR2B, POLR2C, POLR2D, POLR2E, POLR2F, POLR2G, POLR2H, POLR2I, POLR2J, POLR2K, POLR2L, PPIE, PRPF19, RAD23B, RBX1, RFC1, RFC2, RFC3, RFC4, RFC5, RPA1, RPA2, RPA3, RPS27A, TCEA1, UBA52, UBB, UBC, USP7, UVSSA, XAB2, XPC, ZNF830.
- XPA is functionally linked, without direction, to [same complex] SUMO1, SUMO2, SUMO3.
- XPA is functionally linked, without direction, to [shared input] UBE2N, UBE2V2.